Automatic matches of the figure's words to Homo sapiens gene names (unchecked): JAK2, STAT2, IFNE

Caption: Examples of extreme signaling pathways of the JAK-STAT signaling network. Pathway 119 (A) corresponds to the binding of the interferon γ ligand to its receptor and the subsequent formation of an activated receptor-ligand complex. Pathway 1 (B) corresponds to the activation of the STAT1-STAT2 heterodimer by the interferon γ and interferon α/β bound receptors. The names of the reactions are in italics above the reaction arrows (see supplementary material).
Paper: The JAK-STAT Signaling Network in the Human B-Cell: An Extreme Signaling Pathway Analysis. Jason A. Papin, et al. Biophys J. 2004 Jul;87(1):37-46. PMC1304358, F3
Pathway figure: Examples of extreme signaling pathways of the JAK-STAT signaling network
